Organism: Pseudomonas aeruginosa PAO1
Source: Abasy Atlas

Repressed targets (4):
- pslO (PA2245): strong evidence
- pslA (PA2231), protein PslA: strong evidence
- pelA (PA3064), PelA protein: strong evidence
- pelB (PA3063), protein PelB: strong evidence

Regulon: PA5295 regulon
Regulator gene: hypothetical protein
